An enzyme

Reaction
  UDP-N-acetyl-D-glucosamine + N-acetyl-beta-D-glucosaminyl-(1->3)-N-acetyl-D-galactosaminyl-R = UDP + N-acetyl-beta-D-glucosaminyl-(1->6)-[N-acetyl-beta-D-glucosaminyl-(1->3)]-N-acetyl-D-galactosaminyl-R

Reactions in KEGG
  UDP-N-acetyl-D-glucosamine + Tn antigen <=> UDP + G00031 (R05910)
  UDP-N-acetyl-D-glucosamine + G00028 <=> UDP + G00029 (R05915)
  UDP-N-acetyl-alpha-D-glucosamine + N-Acetyl-beta-D-glucosaminyl-(1->3)-N-acetyl-D-galactosaminyl-R <=> UDP + N-Acetyl-beta-D-glucosaminyl-(1->6)-[N-acetyl-beta-D-glucosaminyl-(1->3)]-N-acetyl-alpha-D-galactosaminyl-R (R03514)

Substrates
  UDP-N-acetyl-D-glucosamine; N-acetyl-beta-D-glucosaminyl-(1->3)-N-acetyl-D-galactosaminyl-R

Products
  UDP; N-acetyl-beta-D-glucosaminyl-(1->6)-[N-acetyl-beta-D-glucosaminyl-(1->3)]-N-acetyl-D-galactosaminyl-R

Pathways
  Mucin type O-glycan biosynthesis (map00512)
  Metabolic pathways (map01100)

The enzyme described above: acetylgalactosaminyl-O-glycosyl-glycoprotein beta-1,6-N-acetylglucosaminyltransferase
EC 2.4.1.148
Class: Transferases > Glycosyltransferases > Hexosyltransferases
Systematic name: UDP-N-acetyl-D-glucosamine:N-acetyl-beta-D-glucosaminyl-(1->3)-N-acetyl-D-galactosaminyl-R 6-beta-N-acetyl-D-glucosaminyltransferase
Also called: O-glycosyl-oligosaccharide-glycoprotein N-acetylglucosaminyltransferase IV; uridine diphosphoacetylglucosamine-mucin beta(1->6)-acetylglucosaminyltransferase B; core 4 beta6-GalNAc-transferase; core 6beta-GalNAc-transferase B; UDP-N-acetyl-D-glucosamine:O-oligosaccharide-glycoprotein (N-acetyl-D-glucosamine to N-acetyl-D-galactosamine of N-acetyl-beta-D-glucosaminyl-1,3-N-acetyl-D-galactosaminyl-R) beta-1,6-N-acetyl-D-glucosaminyltransferase

Comment
  cf. EC 2.4.1.102 (beta-1,3-galactosyl-O-glycosyl-glycoprotein beta-1,6-N-acetylglucosaminyltransferase), EC 2.4.1.146 (beta-1,3-galactosyl-O-glycosyl-glycoprotein beta-1,3-N-acetylglucosaminyltransferase) and EC 2.4.1.147 (acetylgalactosaminyl-O-glycosyl-glycoprotein beta-1,3-N-acetylglucosaminyltransferase).

History
  EC 2.4.1.148 created 1984

References
  Brockhausen I et al. The separation by liquid chromatography (under elevated pressure) of phenyl, benzyl, and O-nitrophenyl glycosides of oligosaccharides. Analysis of substrates and products for four N-acetyl-D-glucosaminyl-transferases involved in mucin synthesis. Carbohydr Res 120:3-16 (1983) PMID:6226356
